# PTPN21
Type: protein
Organism: Homo sapiens
Identifier: Q16825
Protein name: Tyrosine-protein phosphatase non-receptor type 21

Targets:
PTPN21 up-regulates SRC by dephosphorylation at Tyr530. PMID 15143158
PTPN21 up-regulates the activity of SRC by dephosphorylation at Tyr530. PMID 15143158